Pathway figure: Bile acid metabolism pathway.Two major pathways are involved in bile acid synthesis
Paper: Tests that now deserve to be more widely adopted in IBD clinical practice. Nunzia Labarile, et al. Therap Adv Gastroenterol. 2020;13:1756284820944088. PMC7385848, F1
Text mining of the figure suggests these Homo sapiens genes: CYP7A1, HSD3B7, CYP8B1, AKR1D1, AKR1C4, CYP27A1

Caption: Bile acid metabolism pathway.Two major pathways are involved in bile acid synthesis. The classic pathway is controlled by CYP7A1 in the endoplasmic reticulum. CYP8B1 is required to synthesize cholic acid and CYP27A1 is able to form chenodeoxycholic acid. Patients with loss of bile acids, as in ileal disease or resection, develop compensatory increases in the synthesis of bile acids precursors, specifically the intermediate in the classical synthetic pathway, 7α-hydroxy-4-cholesten-3-one (C4).AKR1C4, aldo-keto reductase family 1 member C4; AKR1D1, aldo-keto reductase family 1 member D1; CYP7A1, cytochrome P450 family 7 subfamily A member 1; CYP8B1, cytochrome P450 family 8 subfamily B member 1; CYP27A1, cytochrome P450 family 27 subfamily A member 1; HSD3B7, hydroxy-delta-5-steroid dehydrogenase, 3 beta- and steroid delta-isomerase 7.
